Genistein
Drosophila melanogaster, Comparative Toxicogenomics Database, MeSH D019833

Genistein results in increased activity of protein:
- Top2 (PMID 9062121)

Interactions in context:
- CP 80080 inhibits the reaction [Genistein results in increased activity of TOP2 protein] (PMID 9062121)
